Organism: Escherichia coli K-12 MG1655
EC: 7.6.2.-
General function: phospholipid transport
Specific function: Part of the ABC transporter complex MlaFEDB that actively prevents phospholipid accumulation at the cell surface. Probably maintains lipid asymmetry in the outer membrane by retrograde trafficking of phospholipids from the outer membrane to the inner membrane. Probably responsible for energy coupling to the transport system.

## Gene Ontology
Function: ATP binding; ATP-binding cassette (ABC) transporter complex; ATPase activity; phospholipid transport; phospholipid transporter activity

Protein: Probable phospholipid import ATP-binding protein MlaF (mlaF, b3195, UniProt P63386)